PARN: pathway-derived functional interactions
Reactome functional interaction network. Organism: Homo sapiens.

- PARN acts on [catalysis] EIF4A1, EIF4A2, EIF4A3, EIF4B, EIF4E, EIF4G1, PABPC1, PAIP1.
- PARN inhibits (-) and is acted on by [activation, inhibition] ATF4.
- PARN is functionally linked, without direction, to [same complex, shared input] DCP2, DIS3, EXOSC1, EXOSC2, EXOSC3, EXOSC4, EXOSC5, EXOSC6, EXOSC7, EXOSC8, EXOSC9, KHSRP.